Source: MiMeDB, the Microbial Metabolites Database

Reactions (main precursor => main product)
Oxoadipic acid => Oxoadipic acid; enzyme: solute carrier family 25 (mitochondrial oxoadipate carrier), member 21; type: 2-oxoadipate shuttle (cytosol/mitochondria); found in 1 microbe; source VMH
3-Hydroxyanthranilic acid => 2-Amino-3-carboxymuconic acid semialdehyde; type: 3-hydroxyanthranilate 3, 4-dioxygenase; found in 1166 microbes, among them Achromobacter xylosoxidans, Bacillus fordii, Bacillus megaterium, Brevibacillus agri, Brevibacillus borstelensis, Brevibacillus brevis, Micromonospora aurantiaca, Ochrobactrum anthropi, Rhodococcus hoagii, Rhodococcus erythropolis, Serratia liquefaciens, Silanimonas lenta, Stenotrophomonas maltophilia, Stenotrophomonas rhizophila; source VMH
Oxoglutaric acid => 4-(2-Amino-3-hydroxyphenyl)-2,4-dioxobutanoic acid; enzyme: aminoadipate aminotransferase; type: 3-hydroxy-l-kynurenine:2-oxoglutarate aminotransferase; found in 1 microbe; source VMH
Hydrogen Ion => 3-Hydroxykynurenamine; enzyme: dopa decarboxylase (aromatic L-amino acid decarboxylase); type: 3-hydroxykynurenamine decarboxy-lyase; found in 1 microbe; source VMH
3-Hydroxykynurenamine => Quinoline-4,8-diol; enzyme: monoamine oxidase A; type: 3-hydroxykynurenamine:oxygen oxidoreductase (deaminating) (flavin-containing); found in 1 microbe; source VMH
5-Hydroxy-L-tryptophan => Carbon dioxide; type: 5-hydroxy-l-tryptophan decarboxy-lyase; found in 1166 microbes, among them Achromobacter xylosoxidans, Acinetobacter baumannii, Acinetobacter pittii, Acinetobacter haemolyticus, Acinetobacter johnsonii, Acinetobacter radioresistens, Actinobacillus pleuropneumoniae, Aeromonas caviae, Aeromonas hydrophila, Aeromonas jandaei, Aeromonas media, Aeromonas veronii, Afipia birgiae, Aggregatibacter aphrophilus, Alcaligenes faecalis, Atopobium minutum, Atopobium parvulum, Lancefieldella rimae, Bacillus flexus, Bacillus megaterium, Bacillus nealsonii, Bifidobacterium boum, Bifidobacterium coryneforme, Bifidobacterium catenulatum, Bifidobacterium mongoliense, Bifidobacterium pseudolongum, Bifidobacterium ruminantium, Bifidobacterium scardovii, Bifidobacterium adolescentis, Bifidobacterium thermacidophilum, Bifidobacterium thermophilum, Bordetella hinzii, Brachybacterium paraconglomeratum, Bradyrhizobium elkanii, Bradyrhizobium japonicum, Brevundimonas bacteroides, Brevundimonas diminuta, Burkholderia cepacia, Cedecea davisae, Cellulosimicrobium cellulans, Citrobacter amalonaticus, Citrobacter freundii, Collinsella tanakaei, testosteroni, Corynebacterium ammoniagenes, Corynebacterium amycolatum, Corynebacterium aurimucosum, Corynebacterium durum, Corynebacterium striatum, Corynebacterium tuberculostearicum, Corynebacterium ulcerans, Corynebacterium ureicelerivorans, Cronobacter sakazakii, Curtobacterium flaccumfaciens, Delftia acidovorans, Dermacoccus nishinomiyaensis, Dietzia cinnamea, Dyadobacter beijingensis, Dyadobacter fermentans, Dysgonomonas gadei, Eikenella corrodens, Klebsiella aerogenes, Enterobacter asburiae, Enterobacter cloacae, Enterobacter hormaechei, Enterococcus cecorum, Escherichia albertii, Escherichia fergusonii, Atlantibacter hermannii, Gemella haemolysans, Gemella morbillorum, Gemella sanguinis, Gordonia rubripertincta, Gordonia terrae, Grimontia hollisae, Haemophilus haemolyticus, Haemophilus influenzae, Haemophilus parainfluenzae, Hafnia alvei, Klebsiella pneumoniae, Halococcus morrhuae, Kingella oralis, Klebsiella michiganensis, Lactobacillus amylolyticus, Leminorella grimontii, Leptotrichia buccalis, Methylobacterium mesophilicum, Methylobacterium populi, Methylobacterium radiotolerans, Methyloversatilis universalis, Microbacterium oleivorans, Microbacterium paraoxydans, Micromonospora aurantiaca, Morganella morganii, Mycobacterium avium, Mycolicibacterium fortuitum, Neisseria cinerea, Neisseria flavescens, Neisseria macacae, Neisseria mucosa, Neisseria subflava, Nevskia ramosa, Olsenella profusa, Olsenella uli, Paenibacillus alvei, Paenibacillus barengoltzii, Paenibacillus daejeonensis, Paenibacillus graminis, Paenibacillus lactis, Pantoea agglomerans, Plesiomonas shigelloides, Proteus mirabilis, Proteus penneri, Pseudomonas alcaliphila, Pseudomonas fluorescens, Pseudomonas monteilii, Pseudomonas nitroreducens, Pseudomonas oleovorans, Pseudomonas putida, Pseudomonas stutzeri, Raoultella planticola, Rhodococcus hoagii, Rhodococcus erythropolis, Rhodococcus rhodochrous, Roseomonas mucosa, Scardovia inopinata, Schlesneria paludicola, Chania multitudinisentens, Serratia liquefaciens, Serratia marcescens, Shigella dysenteriae, Shigella flexneri, Shigella sonnei, Silanimonas lenta, Solobacterium moorei, Sphingomonas paucimobilis, Staphylococcus intermedius, Stenotrophomonas maltophilia, Stenotrophomonas rhizophila, Streptococcus agalactiae, Streptococcus australis, Streptococcus constellatus, Streptococcus cristatus, Streptococcus dysgalactiae, Streptococcus gallolyticus, Streptococcus gordonii, Streptococcus infantis, Streptococcus intermedius, Streptococcus lutetiensis, Streptococcus mitis, Streptococcus mutans, Streptococcus oralis, Streptococcus parasanguinis; source VMH
5-Hydroxyindoleacetaldehyde => 5-Hydroxyindoleacetic acid; enzyme: aldehyde oxidase 1; type: 5-hydroxyindoleacetaldehyde:oxygen oxidoreductase; found in 1 microbe; source VMH
5-Hydroxyindoleacetaldehyde => 5-Hydroxyindoleacetic acid; enzyme: aldehyde dehydrogenase 1 family, member B1; type: 5-hydroxyindoleacetaldehyde:nad+ oxidoreductase, mitochondrial; found in 1 microbe; source VMH
Water => 5-Hydroxyindoleacetaldehyde; enzyme: monoamine oxidase A; type: 5-hydroxytryptamine:oxygen oxidoreductase (deaminating) (flavin-containing); found in 1 microbe; source KEGG; VMH
5-Hydroxy-L-tryptophan => 5-Hydroxy-N-formylkynurenine; enzyme: indoleamine 2,3-dioxygenase 1; type: 5-hydroxy-l-tryptophan:oxygen 2, 3-dioxygenase (indole-decyclizing); found in 1 microbe; source VMH
5-Hydroxykynurenine => 5-Hydroxykynurenamine; type: 5-hydroxykynurenamine decarboxy-lyase; found in 1166 microbes, among them Achromobacter xylosoxidans, Acinetobacter baumannii, Acinetobacter pittii, Acinetobacter haemolyticus, Acinetobacter johnsonii, Acinetobacter radioresistens, Actinobacillus pleuropneumoniae, Aeromonas caviae, Aeromonas hydrophila, Aeromonas jandaei, Aeromonas media, Aeromonas veronii, Afipia birgiae, Aggregatibacter aphrophilus, Alcaligenes faecalis, Atopobium minutum, Atopobium parvulum, Lancefieldella rimae, Bacillus flexus, Bacillus megaterium, Bacillus nealsonii, Bifidobacterium boum, Bifidobacterium coryneforme, Bifidobacterium catenulatum, Bifidobacterium mongoliense, Bifidobacterium pseudolongum, Bifidobacterium ruminantium, Bifidobacterium scardovii, Bifidobacterium adolescentis, Bifidobacterium thermacidophilum, Bifidobacterium thermophilum, Bordetella hinzii, Brachybacterium paraconglomeratum, Bradyrhizobium elkanii, Bradyrhizobium japonicum, Brevundimonas bacteroides, Brevundimonas diminuta, Burkholderia cepacia, Cedecea davisae, Cellulosimicrobium cellulans, Citrobacter amalonaticus, Citrobacter freundii, Collinsella tanakaei, testosteroni, Corynebacterium ammoniagenes, Corynebacterium amycolatum, Corynebacterium aurimucosum, Corynebacterium durum, Corynebacterium striatum, Corynebacterium tuberculostearicum, Corynebacterium ulcerans, Corynebacterium ureicelerivorans, Cronobacter sakazakii, Curtobacterium flaccumfaciens, Delftia acidovorans, Dermacoccus nishinomiyaensis, Dietzia cinnamea, Dyadobacter beijingensis, Dyadobacter fermentans, Dysgonomonas gadei, Eikenella corrodens, Klebsiella aerogenes, Enterobacter asburiae, Enterobacter cloacae, Enterobacter hormaechei, Enterococcus cecorum, Escherichia albertii, Escherichia fergusonii, Atlantibacter hermannii, Gemella haemolysans, Gemella morbillorum, Gemella sanguinis, Gordonia rubripertincta, Gordonia terrae, Grimontia hollisae, Haemophilus haemolyticus, Haemophilus influenzae, Haemophilus parainfluenzae, Hafnia alvei, Klebsiella pneumoniae, Halococcus morrhuae, Kingella oralis, Klebsiella michiganensis, Lactobacillus amylolyticus, Leminorella grimontii, Leptotrichia buccalis, Methylobacterium mesophilicum, Methylobacterium populi, Methylobacterium radiotolerans, Methyloversatilis universalis, Microbacterium oleivorans, Microbacterium paraoxydans, Micromonospora aurantiaca, Morganella morganii, Mycobacterium avium, Mycolicibacterium fortuitum, Neisseria cinerea, Neisseria flavescens, Neisseria macacae, Neisseria mucosa, Neisseria subflava, Nevskia ramosa, Olsenella profusa, Olsenella uli, Paenibacillus alvei, Paenibacillus barengoltzii, Paenibacillus daejeonensis, Paenibacillus graminis, Paenibacillus lactis, Pantoea agglomerans, Plesiomonas shigelloides, Proteus mirabilis, Proteus penneri, Pseudomonas alcaliphila, Pseudomonas fluorescens, Pseudomonas monteilii, Pseudomonas nitroreducens, Pseudomonas oleovorans, Pseudomonas putida, Pseudomonas stutzeri, Raoultella planticola, Rhodococcus hoagii, Rhodococcus erythropolis, Rhodococcus rhodochrous, Roseomonas mucosa, Scardovia inopinata, Schlesneria paludicola, Chania multitudinisentens, Serratia liquefaciens, Serratia marcescens, Shigella dysenteriae, Shigella flexneri, Shigella sonnei, Silanimonas lenta, Solobacterium moorei, Sphingomonas paucimobilis, Staphylococcus intermedius, Stenotrophomonas maltophilia, Stenotrophomonas rhizophila, Streptococcus agalactiae, Streptococcus australis, Streptococcus constellatus, Streptococcus cristatus, Streptococcus dysgalactiae, Streptococcus gallolyticus, Streptococcus gordonii, Streptococcus infantis, Streptococcus intermedius, Streptococcus lutetiensis, Streptococcus mitis, Streptococcus mutans, Streptococcus oralis, Streptococcus parasanguinis; source VMH
5-Hydroxykynurenamine => 4,6-Dihydroxyquinoline; enzyme: monoamine oxidase A; type: 5-hydroxykynurenamine:oxygen oxidoreductase (deaminating) (flavin-containing); found in 1 microbe; source VMH
Acetyl-CoA => Acetoacetyl-CoA; enzyme: acetyl-CoA acetyltransferase 1; type: acetyl coenzyme a c-acetyltransferase, mitochondrial; found in 1 microbe; source VMH
5-Hydroxyindoleacetic acid => 5-Methoxyindoleacetate; enzyme: acetylserotonin O-methyltransferase; type: s-adenosyl-l-methionine:n-acetylserotonin o-methyltransferase; source VMH
S-Adenosylmethionine => S-Adenosylhomocysteine; enzyme: acetylserotonin O-methyltransferase; type: s-adenosyl-l-homocysteine:n-acetylserotonin o-methyltransferase; source VMH
Water => Hydrogen Ion; enzyme: aldehyde dehydrogenase 1 family, member A1; type: aldehyde dehydrogenase (indole-3-acetaldehyde, nad); source KEGG; VMH
Water => Hydrogen Ion; enzyme: aldehyde dehydrogenase 1 family, member B1; type: aldehyde dehydrogenase (indole-3-acetaldehyde, nad), mitochondrial; source KEGG; VMH

Subsystem: Tryptophan metabolism